SSX2 (Homo sapiens): relations recorded in Comparative Toxicogenomics Database

SSX2 is affected by 5-aza-2'-deoxycytidine [PMID 17145863, 18240144, 19401350, 20381863]; cadmium atom [PMID 24376830]; calcitriol [PMID 21592394]; phenylmercury acetate [PMID 26272509]; sodium arsenite [PMID 21925251]; temozolomide [PMID 31758290]; testosterone [PMID 21592394].